Organism: Bos taurus
Type: enzyme
General function: Involved in G-protein coupled receptor protein signalin
Specific function: Receptor for a number of inflammatory CC-chemokines including MIP-1-alpha, MIP-1-beta and RANTES and subsequently transduces a signal by increasing the intracellular calcium ion level. May play a role in the control of granulocytic lineage proliferation or differentiation (By similarity).

## Associated metabolites
N-Acetylneuraminic acid; Calcium

Protein: C-C chemokine receptor type 5 (gene CCR5, UniProt Q2HJ17, BMDBP02182)